Organism: Methanothermobacter thermautotrophicus (strain ATCC 29096 / DSM 1053 / JCM 10044 / NBRC 100330 / Delta H) (Methanobacterium thermoautotrophicum)

Sub-pathway: sulfoacetaldehyde from phosphoenolpyruvate and sulfite
Step 1 of 4: Phosphosulfolactate synthase, gene comA (MTH_1674), UniProt O27710, EC 4.4.1.19
  (2R)-O-phospho-3-sulfolactate = phosphoenolpyruvate + sulfite + H(+) [RHEA:22784]
Step 2 of 4: 2-phosphosulfolactate phosphatase, gene comB (MTH_1182), UniProt O27250, EC 3.1.3.71
  (2R)-O-phospho-3-sulfolactate + H2O = (2R)-3-sulfolactate + phosphate [RHEA:23416]
  Cofactors: Mg(2+)
Step 3 of 4: L-sulfolactate dehydrogenase, gene comC (MTH_1205), UniProt O27273, EC 1.1.1.-
  (S)-malate + NAD(+) = oxaloacetate + NADH + H(+) [RHEA:21432]
  (S)-malate + NADP(+) = oxaloacetate + NADPH + H(+) [RHEA:10824]
  (2R)-3-sulfolactate + NAD(+) = 3-sulfopyruvate + NADH + H(+) [RHEA:15533]
  (2R)-3-sulfolactate + NADP(+) = 3-sulfopyruvate + NADPH + H(+) [RHEA:15537]
  Location: Cytoplasm
  Evidence for the pathway: by similarity
Step 4 of 4: Sulfopyruvate decarboxylase subunit alpha, gene comD (MTH_1206), UniProt O27274, EC 4.1.1.79
  3-sulfopyruvate + H(+) = sulfoacetaldehyde + CO2 [RHEA:20948]
  Evidence for the pathway: by similarity
Step 4 of 4: Sulfopyruvate decarboxylase subunit beta, gene comE (MTH_1207), UniProt O27275, EC 4.1.1.79
  3-sulfopyruvate + H(+) = sulfoacetaldehyde + CO2 [RHEA:20948]
  Cofactors: thiamine diphosphate
  Evidence for the pathway: by similarity

Pathway: coenzyme M biosynthesis (cofactor biosynthesis) in Methanothermobacter thermautotrophicus (strain ATCC 29096 / DSM 1053 / JCM 10044 / NBRC 100330 / Delta H) (Methanobacterium thermoautotrophicum).
